EC 2.7.4.21, inositol-hexakisphosphate kinase (SABIO-RK enzyme)
Other names: ATP:1D-myo-inositol-hexakisphosphate 5-phosphotransferase; ATP:1D-myo-inositol-hexakisphosphate phosphotransferase
Class: Transferases > Transferring phosphorous-containing groups > Phosphotransferases with a phosphate group as acceptor

Reactions measured:
- ATP + myo-Inositol hexakisphosphate <-> ADP + Diphospho-myo-inositol pentakisphosphate
- ATP + myo-Inositol hexakisphosphate <-> ADP + 5-PP-InsP5
- ATP + 1D-myo-Inositol 1,3,4,5,6-pentakisphosphate <-> ADP + Diphosphoinositol tetrakisphosphate
- ATP + 1D-myo-Inositol 3,4,5,6-tetrakisphosphate <-> ADP + 1D-myo-Inositol 1,3,4,5,6-pentakisphosphate
- ATP + Diphosphoinositol tetrakisphosphate <-> ADP + Bis(diphospho)-1D-myo-inositol trisphosphate
- ATP + 5-PP-InsP5 <-> ADP + Bisdiphosphoinositol tetrakisphosphate